microRNA: hsa-miR-4644
Species: Mus musculus
Database: miRTarBase
Content: experimentally tested microRNA to target interactions; genes are those of the organism named

Weak evidence from HITS-CLIP聽, PMID 24038734 (2):
Ago2, Hhip
